Transcription factor: SKI (SKI proto-oncogene)
Species: Homo sapiens
Database: OmniPath curated transcription factor targets

Targets, with the resources that list them (3):
- SMAD7 (SMAD family member 7): CollecTRI, DoRothEA, DoRothEA-A, HTRI, HTRIdb, IntAct; PMID 15128733, 19032343
- FHL2 (four and a half LIM domains 2): CollecTRI, DoRothEA, TRRUST; PMID 14583455
- MDM2 (MDM2 proto-oncogene): CollecTRI, DoRothEA, TRRUST; PMID 22411991
